# dTDP-4-oxo-2,6-dideoxy-D-allose 5-epimerase
KEGG reaction R06433

Equation
dTDP-4-oxo-2,6-dideoxy-D-allose <=> dTDP-4-oxo-2,6-dideoxy-L-mannose

Compounds
  dTDP-4-oxo-2,6-dideoxy-L-mannose (C11927, C16H24N2O14P2)
  dTDP-4-oxo-2,6-dideoxy-D-allose (C11928, C16H24N2O14P2)

Substrate-product pairs
  dTDP-4-oxo-2,6-dideoxy-L-mannose / dTDP-4-oxo-2,6-dideoxy-D-allose (RC01518)

Pathways
  Polyketide sugar unit biosynthesis (map00523)
  Metabolic pathways (map01100)
  Biosynthesis of secondary metabolites (map01110)
  Biosynthesis of nucleotide sugars (map01250)

Modules
  dTDP-L-oleandrose biosynthesis (M00799)

Enzymes
  (EC 5.1.3.-)

Orthologs
  5-epimerase (evaD, eryBVII, K16438)
